Others in an organism that the file does not name
Subsystem of OptFlux repository model iSR432, a genome-scale metabolic model of an organism that the file does not name. It holds 2 reactions.

reaction | equation | compartment | EC | gene rule | PMID
amidase | Acetamide + H2O -> Acetate + Ammonium | cytosol | 3.5.1.4 | - | -
amidase | Acrylamide + H2O -> Acrylic acid + Ammonium | cytosol | 3.5.1.4 | - | -